An enzyme

## Reaction
  prosolanapyrone III = (-)-solanapyrone A

## Reactions in KEGG
  Prosolanapyrone III <=> (-)-Solanapyrone A (R09918)

## Substrates
  prosolanapyrone III

## Products
  (-)-solanapyrone A

This enzyme is prosolanapyrone-III cycloisomerase.
EC 5.5.1.20
Class: Isomerases > Intramolecular lyases > Intramolecular lyases (only sub-subclass identified to date)
Systematic name: prosolanapyrone-III:(-)-solanapyrone A isomerase
Also called: Sol5 (ambiguous); SPS (ambiguous); solanapyrone synthase (bifunctional enzyme: prosolanapyrone II oxidase/prosolanapyrone III cyclosiomerase)

## Comment
  The enzyme is involved in the biosynthesis of the phytotoxin solanapyrone in some fungi. The bifunctional enzyme catalyses the oxidation of prosolanapyrone II and the subsequent Diels Alder cycloisomerization of the product prosolanapyrone III to (-)-solanapyrone A (cf. EC 1.1.3.42, prosolanapyrone II oxidase).

## Orthologs
  prosolanapyrone-II oxidase / prosolanapyrone-III cycloisomerase (SOL5, K20550)

## History
  EC 5.5.1.20 created 2011

## References
  Kasahara K et al. Solanapyrone synthase, a possible Diels-Alderase and iterative type I polyketide synthase encoded in a biosynthetic gene cluster from Alternaria solani. Chembiochem 11:1245-52 (2010) PMID:20486243
  Katayama K et al. Enzymatic activity and partial purification of solanapyrone synthase: first enzyme catalyzing Diels-Alder reaction. Biochim Biophys Acta 1384:387-95 (1998) PMID:9659400
  Katayama K et al. Purification and N-terminal amino acid sequence of solanapyrone synthase, a natural Diels-Alderase from Alternaria solani. Biosci Biotechnol Biochem 72:604-7 (2008) PMID:18256508
